MNXR105773: Y+LAT2 Utilized transport

Reaction: L-valine [side 1] + Na(+) [side 1] + L-methionine [side 2] = L-valine [side 2] + Na(+) [side 2] + L-methionine [side 1]
Mass and charge balanced. Transport between compartments.
Compounds:
- L-valine (MNXM199; chebi:57762), C5H11NO2, charge 0, SMILES CC(C)[C@H]([NH3+])C(=O)[O-]
- Na(+) (MNXM27; chebi:29101), Na, charge 1, SMILES [Na+]
- L-methionine (MNXM738804; chebi:57844), C5H11NO2S, charge 0, SMILES CSCC[C@H]([NH3+])C(=O)[O-]

The same reaction in each source database:
- BiGG r1856 (Y+LAT2 Utilized transport): Sodium [cytosol] + L-Valine [cytosol] + L-Methionine [extracellular] = L-Methionine [cytosol] + Sodium [extracellular] + L-Valine [extracellular]
- VMH r1856: Sodium [extracellular] + L-methionine [cytosol] + L-valine [extracellular] => Sodium [cytosol] + L-methionine [extracellular] + L-valine [cytosol]
